Pathway figure: Toxic mechanisms of cerebral ischemia/reperfusion injury
Paper: Targeting Oxidative Stress and Inflammation to Prevent Ischemia-Reperfusion Injury. Liquan Wu, et al. Front Mol Neurosci. 2020;13:28. PMC7066113, F2

Caption: The toxic mechanisms of cerebral ischemia/reperfusion injury. The toxic mechanisms of reactive oxygen species (ROS) in ischemia/reperfusion injury are mainly as follows: (1) nerve cell necrosis: ROS can lead to protein degeneration and enzyme inactivation, which can lead to damage of mitochondrial respiratory chain, energy generation barrier and cell death. ROS reacts with cell membrane lipids to produce lipids peroxide. After lipid peroxide degradation, the toxic products such as 4-hydroxyl can be formed, thus damaging neurons and causing neuronal cell necrosis. (2) neuronal apoptosis: ROS can induce neuronal apoptosis through activation of multiple pathways, such as mitochondrial pathway and endoplasmic reticulum pathway, and involves multiple signaling pathways. ① the mitochondria pathway: ROS attacks mitochondria to cause the cytochrome C oxidase phosphorylation, mitochondrial transmembrane potential rising, MPTP remains open and release. Through activation of apoptotic protease activating factor 1, apoptosis inducing factor, apoptotic protease activating factor, the Bcl-1 family proteins, ROS starts the cascade activation of apoptosis pathway to promote cell apoptosis, ② the endoplasmic reticulum stress (ERS) pathway: the ERS refers to lack of oxygen, glucose, or lack of nutrients or lipids, virus infection, toxin and excessive load drug harmful factors such as steady and smooth endoplasmic reticulum, Ca2+ balance disorders and non-folded protein misfolding then gathered in the endoplasmic reticulum. ERS can activate the apoptotic signaling pathway, and eventually induce apoptosis, thereby aggravating cerebral ischemia/reperfusion injury (CIRI).
